# mmu-miR-876-5p

Organism: Mus musculus
Source: miRTarBase
Content: experimentally tested microRNA to target interactions; genes are those of the organism named

Weak evidence from HITS-CLIP, PMID 21258322 (93):
- 2010315B03Rik (RIKEN cDNA 2010315B03 gene)
- 4930519G04Rik (RIKEN cDNA 4930519G04 gene)
- Abcc9 (ATP-binding cassette, sub-family C member 9)
- Aco1 (aconitase 1)
- Agl (amylo-1,6-glucosidase, 4-alpha-glucanotransferase)
- Ajuba (ajuba LIM protein)
- Aqp7 (aquaporin 7)
- Bach2 (BTB and CNC homology, basic leucine zipper transcription factor 2)
- Bpnt1 (3'(2'), 5'-bisphosphate nucleotidase 1)
- C5ar2 (complement component 5a receptor 2)
- Ca5b (carbonic anhydrase 5B)
- Ca8 (carbonic anhydrase 8)
- Cbfa2t2 (CBFA2/RUNX1 translocation partner 2)
- Cbln3 (cerebellin 3 precursor protein)
- Ccr9 (C-C motif chemokine receptor 9)
- Cdnf (cerebral dopamine neurotrophic factor)
- Commd8 (COMM domain containing 8)
- Cracr2b (calcium release activated channel regulator 2B)
- Cts8 (cathepsin 8)
- Cyb5d2 (cytochrome b5 domain containing 2)
- Ddhd2 (DDHD domain containing 2)
- Dync1li1 (dynein cytoplasmic 1 light intermediate chain 1)
- Dynll1 (dynein light chain LC8-type 1)
- Efr3b (EFR3 homolog B)
- Ercc6 (excision repair cross-complementing rodent repair deficiency, complementation group 6)
- Exoc8 (exocyst complex component 8)
- Fadd (Fas associated via death domain)
- Fam219b (family with sequence similarity 219, member B)
- Fnip2 (folliculin interacting protein 2)
- Gal3st3 (galactose-3-O-sulfotransferase 3)
- Git2 (GIT ArfGAP 2)
- Gje1 (gap junction protein, epsilon 1)
- Gls (glutaminase)
- Glt8d1 (glycosyltransferase 8 domain containing 1)
- Gngt1 (guanine nucleotide binding protein (G protein), gamma transducing activity polypeptide 1)
- Gnl3l (guanine nucleotide binding protein nucleolar 3 like)
- Gpr157 (G protein-coupled receptor 157)
- Gpr68 (G protein-coupled receptor 68)
- Helb (helicase (DNA) B)
- Hnrnpab (heterogeneous nuclear ribonucleoprotein A/B)
- Ift56 (intraflagellar transport 56)
- Il17rd (interleukin 17 receptor D)
- Irgm2 (immunity-related GTPase family M member 2)
- Isg20l2 (interferon stimulated exonuclease gene 20-like 2)
- Kif24 (kinesin family member 24)
- Knop1 (lysine rich nucleolar protein 1)
- Luc7l2 (LUC7-like 2 (S. cerevisiae))
- Man2a2 (mannosidase 2, alpha 2)
- Mcc (mutated in colorectal cancers)
- Mcm5 (minichromosome maintenance complex component 5)
- Med18 (mediator complex subunit 18)
- Mmachc (methylmalonic aciduria cblC type, with homocystinuria)
- Mrpl35 (mitochondrial ribosomal protein L35)
- Mtcl2 (microtubule crosslinking factor 2)
- Mzt1 (mitotic spindle organizing protein 1)
- Ooep (oocyte expressed protein)
- Osbpl8 (oxysterol binding protein-like 8)
- Ostf1 (osteoclast stimulating factor 1)
- Paxip1 (PAX interacting (with transcription-activation domain) protein 1)
- Pctp (phosphatidylcholine transfer protein)
- Pdxk (pyridoxal (pyridoxine, vitamin B6) kinase)
- Plin3 (perilipin 3)
- Pnpla3 (patatin-like phospholipase domain containing 3)
- Polr1b (polymerase (RNA) I polypeptide B)
- Polr3gl (polymerase (RNA) III (DNA directed) polypeptide G like)
- Ppih (peptidyl prolyl isomerase H)
- Prkcb (protein kinase C, beta)
- Rbak (RB-associated KRAB zinc finger)
- Rbm34 (RNA binding motif protein 34)
- Rbm4 (RNA binding motif protein 4)
- Rbms2 (RNA binding motif, single stranded interacting protein 2)
- Rmi2 (RecQ mediated genome instability 2)
- Sema4b (sema domain, immunoglobulin domain (Ig), transmembrane domain (TM) and short cytoplasmic domain, (semaphorin) 4B)
- Senp5 (SUMO/sentrin specific peptidase 5)
- Sgms2 (sphingomyelin synthase 2)
- Slc25a51 (solute carrier family 25, member 51)
- Slc28a3 (solute carrier family 28 (sodium-coupled nucleoside transporter), member 3)
- Slc2a4 (solute carrier family 2 (facilitated glucose transporter), member 4)
- Slc35e2 (solute carrier family 35, member E2)
- Smco1 (single-pass membrane protein with coiled-coil domains 1)
- Smtnl2 (smoothelin-like 2)
- Spib (Spi-B transcription factor (Spi-1/PU.1 related))
- Strbp (spermatid perinuclear RNA binding protein)
- Svopl (SV2 related protein homolog (rat)-like)
- Tapbp (TAP binding protein)
- Tbl1xr1 (Tbl1x/y related 1)
- Tle2 (transducin-like enhancer of split 2)
- Trub1 (TruB pseudouridine (psi) synthase family member 1)
- Tspan31 (tetraspanin 31)
- Tubb5 (tubulin, beta 5 class I)
- Ufd1 (ubiquitin recognition factor in ER-associated degradation 1)
- Zfp459 (zinc finger protein 459)
- Zmat3 (zinc finger matrin type 3)

Weak evidence from HITS-CLIP, PMID 23142080 (7):
- Nfic (nuclear factor I/C)
- Homer1 (homer scaffolding protein 1)
- Znrf1 (zinc and ring finger 1)
- Xpo7 (exportin 7)
- B2m (beta-2 microglobulin)
- Fndc3b (fibronectin type III domain containing 3B)
- Hecw1 (HECT, C2 and WW domain containing E3 ubiquitin protein ligase 1)

Weak evidence from HITS-CLIP, PMID 23597149 (1):
Itih5

Weak evidence from HITS-CLIP, PMID 25083871 (13):
- Fbxo30 (F-box protein 30)
- Fbxo43 (F-box protein 43)
- Neu3 (neuraminidase 3)
- Nmrk2 (nicotinamide riboside kinase 2)
- Pde4c (phosphodiesterase 4C, cAMP specific)
- Pfas (phosphoribosylformylglycinamidine synthase (FGAR amidotransferase))
- Ptprg (protein tyrosine phosphatase receptor type G)
- Rab11b (RAB11B, member RAS oncogene family)
- Rps3 (ribosomal protein S3)
- Slc23a1 (solute carrier family 23 (nucleobase transporters), member 1)
- Slc3a2 (solute carrier family 3 (activators of dibasic and neutral amino acid transport), member 2)
- Tox4 (TOX high mobility group box family member 4)
- Zfp422 (zinc finger protein 422)

Weak evidence from HITS-CLIP, PMID 26203562 (2):
Gpx5, Zfhx3
